Organism: Mus musculus

Receptors in cell-cell communication lists:
- Nr1h4 (Bile acid receptor): listed by CellChatDB v2; 27HC signalling; non-protein signaling

Ligand: 22HC (made or released through Cyp11a1)